Glucose
Pimephales promelas, Comparative Toxicogenomics Database, MeSH D005947

Effects on cell and tissue processes:
- [N-(1,3-dimethylbutyl)-N'-phenyl-p-phenylenediamine quinone affects glucose metabolic process] which affects the abundance of Glucose, in Gills (PMID 37451416)
- [N-(1,3-dimethylbutyl)-N'-phenyl-p-phenylenediamine quinone affects glucose metabolic process] which results in increased abundance of Glucose, in Liver (PMID 37451416)
